Adad1 (MGI:MGI:103258)
Organism: Mus musculus
Type: Gene Ontology causal activity model

Annotated activities:
- Adad1 has RNA binding; input Prm1 [PMID 7543294]
- Adad1 acts causally upstream of or within not regulation of translation (input Prm2) [PMID 15649457]
- Adad1 acts causally upstream of or within not regulation of translation (input Gapdhs) [PMID 15649457]
- Adad1 acts causally upstream of or within not regulation of translation (input Odf2) [PMID 15649457]
- Adad1 acts causally upstream of or within spermatid development (occurs in spermatid) [PMID 15649457]
Other statements:
- Adad1 (located in nucleus (part of spermatid)) [PMID 7543294]